D-alanine degradation in Escherichia coli (strain K12 / MC4100 / BW2952)

Class: Amino-acid degradation

Sub-pathway: NH(3) and pyruvate from D-alanine
Step 1 of 1: D-amino acid dehydrogenase, gene dadA (BWG_1014), UniProt C4ZTN0, EC 1.4.99.-
  a D-alpha-amino acid + A + H2O = a 2-oxocarboxylate + AH2 + NH4(+) [RHEA:18125]
  Cofactors: FAD
  Function: Oxidative deamination of D-amino acids.
